Reaction class: C1a-C1x:*-N1y:C2c-C1y; C1b-C1x:O1a+*-*+N1y:C2b-C1y; C2b-C1y:*-C1y:C1b+C2c-C1x+C1y; C2b-C1y:*-C1y:C1b+C2c-C1x+C1y; C2c-C1y:*-*:C1a+C1a+C2b-C1a+C1x+C1y; C2c-C1y:*-*:C1a+C1b+C2b-C1a+C1x+C1y
KEGG reaction class RC02191 (atom-type changes at the reaction centre, the different atoms and the matched atoms)

Substrate-product pairs:
- Geraniol / beta-Skytanthine

Reactions:
- Geraniol <=> beta-Skytanthine (R08501)

Pathways:
- Biosynthesis of secondary metabolites (rn01110)
